Published model mus_musculus: Tropane, piperidine and pyridine alkaloid biosynthesis
Organism: an organism that the file does not name
9 reactions.
The model file names no subsystems; reactions are grouped by the subsystem or pathway that their identifiers have in BiGG, VMH, KEGG or MetaCyc, so a group may be only a fragment of its pathway.

- Oxygen + N-Methylputrescine → NH3 + H2O2 + 1-Methylpyrrolinium in the cytosol. Amine:oxygen oxidoreductase (deaminating) (copper-containing), no gene assigned.
- H2O + Cocaine → Benzoate + Ecgonine methyl ester in the cytosol. carboxylesterase, no gene assigned.
- H2O + Ecgonine methyl ester → Methanol + Ecgonine in the cytosol. rxn04560, no gene assigned.
- ATP + Pseudoecgonine → AMP + Pseudoecgonyl-CoA in the cytosol. rxn04562, no gene assigned.
- Tropine_mt → Acetyltropine_mt in the mitochondria. acetyl-CoA:tropine O-acetyltransferase, no gene assigned.
- Tropine → Acetyltropine in the cytosol. acetyl-CoA:tropine O-acetyltransferase, no gene assigned.
- Pseudotropine_mt → Acetylpseudotropine_mt in the mitochondria. acetyl-CoA:pseudotropine O-acetyltransferase, no gene assigned.
- Pseudotropine → Acetylpseudotropine in the cytosol. acetyl-CoA:pseudotropine O-acetyltransferase, no gene assigned.
- H2O + Oxygen + Cadaverine → NH3 + H2O2 + 5-Aminopentanal in the cytosol. diamine oxidase, no gene assigned.